ATP + L-Glutamic acid + NH3 = ADP + L-Glutamine + Orthophosphate ( Glutamic acid and Glutamine metabolism )
Source: INOH, through Pathway Commons. Organism: Homo sapiens.
Genes (1): GLUL
Small molecules (6): ADP; ATP; L-glutamic acid; L-glutamine; Orthophosphate; ammonia
These relations were computed from reaction records, so a cited paper may support only one of the underlying steps. Where INOH names a whole class, such as kinases, every member is listed, tested or not.

Network:
- Each of L-glutamic acid, L-glutamine is consumed under control of GLUL.
- ammonia is consumed under control of GLUL [PMID 19073408, 19088795, 20064933].
- Each of L-glutamic acid, ammonia is used to produce L-glutamine.
- L-glutamine is used to produce ATP, L-glutamic acid, ammonia.
- GLUL controls production of L-glutamic acid, L-glutamine, ammonia.
- Each of Orthophosphate, ADP reacts with L-glutamine.
- L-glutamic acid reacts with ammonia.